A biochemical reaction

## Equation
L-Alanine <=> D-Alanine

## Compounds
L-Alanine (C00041, C3H7NO2)
D-Alanine (C00133, C3H7NO2)

## Substrate-product pairs
L-Alanine / D-Alanine (RC00285)

## Pathways
D-Alanine metabolism (map00473)
Metabolic pathways (map01100)

The reaction described above: alanine racemase
KEGG reaction R00401

## Enzymes
alanine racemase (EC 5.1.1.1)

## Orthologs
alanine racemase (alr, K01775): E. coli dadX, alr
Alr-MurF fusion protein (alr-murF, K01798)

## Cross-references
RHEA: 20252
